1-(9Z-hexadecenoyl)-2-(9Z,12Z,15Z-octadecatrienoyl)-sn-glycero-3-phosphoethanolamine (cpd25139) in ModelSEED biochemistry

formula C39H70NO8P, charge 0, mass 711.0; SMILES CC/C=C\C/C=C\C/C=C\CCCCCCCC(=O)O[C@H](COC(=O)CCCCCCC/C=C\CCCCCC)COP(=O)([O-])OCC[NH3+]; InChIKey BMBUWKNHXZNMFT-BVEGXQDJSA-N

Synonyms: 1-16:1-2-18:3-phosphatidylethanolamine; 16:1-18:3-PE; phosphatidylethanolamine (1-16:1-2-18:3)

MetaCyc CPD-8288

Formed in:
- H2O [inside] + ATP [inside] + 1-(9Z-hexadecenoyl)-2-(9Z,12Z,15Z-octadecatrienoyl)-sn-glycero-3-phosphoethanolamine [inside] => ADP [inside] + Phosphate [inside] + H+ [inside] + 1-(9Z-hexadecenoyl)-2-(9Z,12Z,15Z-octadecatrienoyl)-sn-glycero-3-phosphoethanolamine [outside] (rxn18247, EC 3.6.3.1)
- H+ + 1-(9Z-hexadecenoyl)-2-(9Z,12Z,15Z-octadecatrienoyl)-sn-glycero-3-phosphoserine => CO2 + 1-(9Z-hexadecenoyl)-2-(9Z,12Z,15Z-octadecatrienoyl)-sn-glycero-3-phosphoethanolamine (rxn36963, EC 4.1.1.65)
Consumed in:
- L-Serine + 1-(9Z-hexadecenoyl)-2-(9Z,12Z,15Z-octadecatrienoyl)-sn-glycero-3-phosphoethanolamine <=> Aminoethanol + 1-(9Z-hexadecenoyl)-2-(9Z,12Z,15Z-octadecatrienoyl)-sn-glycero-3-phosphoserine (rxn23680, EC 2.7.8.29)